# C1b-C1c:*-C1d:C1a+C6a-C1a+C6a
KEGG reaction class RC01810 (atom-type changes at the reaction centre, the different atoms and the matched atoms)

Substrate-product pairs:
- Propanoate / (2R,3S)-2,3-Dimethylmalate

Reactions:
- (2R,3S)-2,3-Dimethylmalate <=> Propanoate + Pyruvate (R01355)

Pathways:
- Nicotinate and nicotinamide metabolism (rn00760)

Orthologs:
- 2,3-dimethylmalate lyase [EC:4.1.3.32] (K20454)
